Pathway figure: Targeting the renin−angiotensin signaling pathway in COVID-19: Unanswered questions, opportunities, and challenges
Paper: Targeting the renin−angiotensin signaling pathway in COVID-19: Unanswered questions, opportunities, and challenges. Krishna Sriram, et al. Proc Natl Acad Sci U S A. 2020 Nov 24;117(47):29274-29282. PMC7703541, F1

Caption: A simplified model for COVID-19 pathobiology in the lung, driven by dysregulation of angiotensin II (ANG II) signaling and ACE1/ACE2 imbalance. EMT, epithelial-to-mesenchymal transition; ROS, reactive oxygen species; ECM, extracellular matrix.
